succinic anhydride
Mus musculus, Comparative Toxicogenomics Database, MeSH C031801

Effects on cell and tissue processes:
- [Diquat affects succinate metabolic process] which results in decreased abundance of succinic anhydride, in Kidney (PMID 36851058)
